taxiphyllin bioactivation

Organisms with evidence: Triglochin maritima
Source: PlantCyc 17.0

Identifier: PWY-7089
Pathway class: Cyanogenic Glucoside Degradation
Linked pathways: taxiphyllin -> taxiphyllin biosynthesis
Expected taxonomic range: Spermatophyta
References: PMID 16667728, 9431670, 17548373, 240769, 411729, 10380623

Summary:
Cyanogenesis is the process that enables plants to release hydrogen cyanide from cyanogenic glucosides (α-hydroxynitrile β-glucosides) upon tissue disruption as a chemical defense against herbivores and predators. Therefore the liberation of the respiratory poison hydrogen cyanide can be defined as a bio-activation process of deterring compounds resulting from the interaction of cyanogenic glucosides and their cleaving enzymes (β-glucosidases, α-hydroxynitrile lyases) which are otherwise spatially separated in plant tissues [PMID 16667728]. The cleavage of cyanogenic glucosides comprises the sequential release of sugar and hydrogen cyanide and is catalyzed either by a cyanogenic glucoside-specific β-glucosidase and a α-hydroxynitrile lyase (pH < 6) or the spontaneous dissoziation of hydrogen cyanide from the aglycone (pH > 6). Among the edible plants humans use for food (maize, wheat, sorghum, cassava, sugarcane, many legumes) over two-thirds are cyanogenic. In spite of this apparent contradiction the occurrence of cyanogenic compounds in plants might have represented a favorable trait for selective domestication by the first farmers. Those plants were singled out because they were observed to be free of pests and food competitors and only humans developed over time the ability to overcome the poisonous effects by proper food processing [PMID 9431670]. It has been found that β-glucosidases involved in plant cyanogenesis are usually very specific and recognize both aglycone and glycone structure of the substrates [PMID 17548373]. The degradation of triglochinin and taxiphyllin, the endogenous cyanogenic glucosides in Triglochin maritima is realized by two different β-glucosidases. Although those cyanogenic glucosides share most of the pathway and are very similar in structure and distribution within the plant the particular β-glucosidase only accepts its corresponding natural substrate [PMID 240769] [PMID 411729]. That seems to be different for cyanogenic β-glucosidases isolated from fungi as they display activity against a broad spectrum of cyanogenic substrates [PMID 10380623].

Reaction steps:
1. taxiphyllin + H2O => 4-hydroxybenzaldehyde + hydrogen cyanide + β-D-glucopyranose (EC 4.1.2; RXN-13600)
   enzyme: taxiphyllin β-glucosidase [Triglochin maritima], gene not recorded. Note: An enzyme catalyzing the hydrolysis of taxiphyllin yielding 4-hydroxybenzaldehyde and hydrogen cyanide was partially purified from ten-days old seedlings of Triglochin maritima. The β-glucosidase was specific for taxiphyllin and only marginally accepted other substrates such as triglochinin, the main cyanogenic glucoside found in Triglochin maritima. The hydrolytic enzyme activity was determined using spectrophotometric methods to measure the release of 4-hydroxybenzaldehyde indicating the concomitant release of both 4-hydroxybenzaldehyde and hydrogen cyanide. However, the author did not specify whether or not the overall reaction was catalyzed by the partially purified β-glucosidase with the spontaneous release of hydrogen cyanide or with the collaboration of an unidentified lyase.
